GTF2H1
Organism: Homo sapiens
Identifier: P32780
Protein name: General transcription factor IIH subunit 1

Regulation collected from pathway and interaction resources:
GTF2H3 (General transcription factor IIH subunit 3) activates GTF2H1 [HINT, NetPath, Wang; PMID 12080057, 21157430, 26340423, 30860024, 31110295, 33166411, 33707221, 33795473, 33902107, 33958484, 33961781, 36201575, 37076618, 37148879, 38127763, 10734072]
GTF2H4 (General transcription factor IIH subunit 4) activates GTF2H1 [HINT, NetPath, Wang; PMID 19172752, 26340423, 30860024, 31110295, 33166411, 33707221, 33795473, 33902107, 33958484, 33961781, 36201575, 37076618, 37148879, 38127763, 10734072]
CDK7 (Cyclin-dependent kinase 7) acts on GTF2H1 [HINT, HPRD, NetPath, PhosphoPoint, Wang; PMID 26340423, 28977422, 29568061, 32707033, 35271311, 9130708, 10734072]
ERCC5 (DNA excision repair protein ERCC-5) activates GTF2H1 [BioGRID, DIP, HINT, HPRD, SPIKE, Wang; PMID 15195146, 8652557, 33961781, 11259578, 16713569]
GTF2E2 (Transcription initiation factor IIE subunit beta) activates GTF2H1 [HPRD, Wang; PMID 12665589]
HNRNPU (Heterogeneous nuclear ribonucleoprotein U) inhibits GTF2H1 [HPRD, Wang; PMID 10490622]
XPA (DNA repair protein complementing XP-A cells) activates GTF2H1 [HPRD, Wang; PMID 9698541]
Signalling regulators without a cited paper, each activates GTF2H1: CTDP1, DDB2 [Wang]
hsa-miR-15a-5p targets the mRNA of GTF2H1 [miRecords; PMID 18362358]
hsa-miR-16 targets the mRNA of GTF2H1 [miRecords; PMID 18362358]
Binding partners, no direction known: CCNH [HINT, HPRD, Lit-BM-17, NetPath, Wang; PMID 10734143, 26340423, 33707221, 7533895, 11259578, 9852112, 10734072]; CCSER2 [HPRD, SPIKE; PMID 16169070, 17145710]; EAF1 [HuRI, IntAct; PMID 32296183]; GTF2E1 [DIP, DOMINO, HINT, HPRD, HuRI, IntAct, Lit-BM-17, SPIKE, Wang; PMID 18160537, 18354501, 25492609, 31110295, 33958484, 11113176, 32296183]; GTF2H1 [HPRD, NetPath; PMID 10777215, 11259578, 8194528, 8652557, 10734072]; KLF1 [DIP, Lit-BM-17; PMID 21670263]; MNAT1 [HINT, NetPath, Wang; PMID 26340423, 33961781, 10734072]; TP53 [BioGRID, DOMINO, HINT, HPRD, IntAct, Lit-BM-17, SPIKE; PMID 7935417, 18354501, 16793543, 18160537, 25216154, 8612585, 16713569]

Intercellular roles and location: intracellular
NetPath pathways: Androgen receptor (AR)